oxybenzone
Mus musculus, Comparative Toxicogenomics Database, MeSH C005290

Oxybenzone results in decreased expression of mRNA:
- Ache, Acvrl1, Adamts1, Adcy4, Adora2b, Apoe, Apold1, Aqp1, Calr, Cdh5, Cldn1, Cldn11, Cldn5, Clec14a, Creb3l1, Dll4, Dpp4, Dusp9, Ednra, Egfl7, Egr1, Epha1, F11r, Fgfrl1, Fli1, Foxc1, Gja4, Grem1, Grn, Hey1, Id3, Itga5, Kdr, Klf2, Klf4, Lcn2, Loxl1, Maob, Map2k1, Map2k3, Mgp, Mov10, Nbl1, Ngp, Nr2f6, Nr4a1, Ocln, Pdgfb, Pdgfra, Phox2b, Pik3r5, Pld2, Plxnb3, Prickle1, Rara, Robo4, Sh3bp1, Smad9, Sox18, Tek, Tjp1, Tlx3, Tmem100, Trpv4, Vegfa, Xbp1 (PMID 39343157)
- Areg, Pgr, Tnfsf11, Wnt4 (PMID 38382712)
- Gzmb, Icam1 (PMID 38431166)
- Timp1 (PMID 38387520)
- Wap (PMID 32946892)

Oxybenzone results in increased expression of mRNA:
- Gabra1, Gad2, Gfap, Mpped2, Mycn, Nbl1, Nfia, Nfib, Nkx2-2, Nr2f6, Nrg1, Rims2, Serpine2, Slc18a2, Slc6a1, Tcf7l2 (PMID 39343157)
- Csn2, Esr1, Pgr, Stat5a (PMID 32946892)

Oxybenzone results in decreased expression of protein:
- Nes, Pecam1, Tjp1 (PMID 39343157)
- Wap (PMID 32946892)

Oxybenzone results in decreased methylation of promoter:
- Csn2 (PMID 32946892)

Oxybenzone results in increased expression of protein:
- Csn2 (PMID 32946892)

Oxybenzone results in increased expression of protein modified form:
- H2ax (PMID 31939680)

Oxybenzone affects the localization of protein:
- Stat5a (PMID 32946892)

Interactions in context:
- [oxybenzone co-treated with Dietary Fats analog] results in decreased expression of ANGPT1 mRNA (PMID 38387520)
- [oxybenzone co-treated with Dietary Fats analog co-treated with Dietary Fats] results in decreased expression of ANGPT2 mRNA (PMID 38387520)
- [oxybenzone co-treated with Dietary Fats analog] results in decreased expression of ANGPT4 mRNA (PMID 38387520)
- [oxybenzone co-treated with Dietary Fats analog co-treated with Dietary Fats] results in decreased expression of ANGPTL4 mRNA (PMID 38387520)
- [oxybenzone co-treated with Dietary Fats analog co-treated with Dietary Fats] results in decreased expression of FN1 mRNA (PMID 38387520)
- [oxybenzone co-treated with Dietary Fats analog co-treated with Dietary Fats] results in decreased expression of HIF1A mRNA (PMID 38387520)
- bisphenol A inhibits the reaction [oxybenzone results in decreased expression of ICAM1 mRNA] (PMID 38431166)
- [oxybenzone co-treated with Dietary Fats analog co-treated with Dietary Fats] results in decreased expression of LEF1 mRNA (PMID 38387520)
- oxybenzone binds to and results in increased activity of NR1I2 protein (PMID 33049310)
- oxybenzone binds to and results in increased activity of PPARG protein (PMID 33049310)
- [oxybenzone co-treated with Dietary Fats analog] results in decreased expression of TGFB1 mRNA (PMID 38387520)
- [oxybenzone co-treated with Dietary Fats] results in decreased expression of TGFB1 mRNA (PMID 38387520)
- [oxybenzone co-treated with Dietary Fats analog co-treated with Dietary Fats] results in decreased expression of TIMP1 mRNA (PMID 38387520)
- [oxybenzone co-treated with Dietary Fats analog co-treated with Dietary Fats] results in decreased expression of TIMP1 protein (PMID 38387520)
- [oxybenzone co-treated with Dietary Fats analog co-treated with Dietary Fats] results in decreased expression of TWIST1 mRNA (PMID 38387520)
- [oxybenzone co-treated with Dietary Fats analog] results in decreased expression of TWIST1 mRNA (PMID 38387520)
- [oxybenzone co-treated with Dietary Fats analog co-treated with Dietary Fats] results in decreased expression of VEGFA mRNA (PMID 38387520)

Effects on cell and tissue processes:
- 4-ethyl-5-methyl-5,6-dihydro(1,3)dioxolo(4,5-j)phenanthridine inhibits the reaction [oxybenzone results in decreased blood vessel endothelial cell proliferation involved in sprouting angiogenesis], in Aorta (PMID 39343157)
- oxybenzone results in decreased blood vessel endothelial cell proliferation involved in sprouting angiogenesis, in Aorta (PMID 39343157)
- oxybenzone results in decreased cell population proliferation, in Mammary Glands, Animal (PMID 31408669)
- oxybenzone results in decreased cell population proliferation, in Fetus, Neurons, Stem Cells (PMID 39343157)
- oxybenzone results in increased cell population proliferation, in Mammary Glands, Animal, Cells (PMID 35669359)
- oxybenzone results in increased cellular response to DNA damage stimulus, in Mammary Glands, Animal, Epithelium (PMID 31939680)
- bisphenol A affects the reaction [oxybenzone affects embryo implantation], in Uterus (PMID 38431166)
- oxybenzone affects embryo implantation, in Uterus (PMID 38431166)
- bisphenol A affects the reaction [oxybenzone affects embryonic placenta development], in Placenta (PMID 38431166)
- oxybenzone affects embryonic placenta development, in Placenta (PMID 38431166)
- oxybenzone affects the reaction [bisphenol A affects embryonic placenta development], in Placenta (PMID 38431166)
- bisphenol A affects the reaction [oxybenzone affects fetal process involved in parturition], in Uterus (PMID 38431166)
- oxybenzone affects fetal process involved in parturition, in Uterus (PMID 38431166)
- oxybenzone results in decreased mammary gland development, in Mammary Glands, Animal (PMID 31408669)
- oxybenzone affects mast cell homeostasis, in Mammary Glands, Animal, Mast Cells (PMID 35669359)
- [oxybenzone co-treated with bisphenol A] results in increased natural killer cell proliferation, in Uterus (PMID 38431166)
- oxybenzone results in increased negative regulation of cell migration, in Mammary Glands, Animal, Epithelium, Cell Line (PMID 38387520)
- oxybenzone results in increased negative regulation of epithelial to mesenchymal transition, in Mammary Glands, Animal, Epithelium (PMID 38387520)
- oxybenzone affects regulation of cell size, in Mammary Glands, Animal, Adipocytes, White (PMID 35669359)
- oxybenzone results in decreased vasculature development, in Cerebral Cortex (PMID 39343157)
